# Guanidinoacetate N-methyltransferase (gene GAMT, UniProt Q2TBQ3, BMDBP00412)

Organism: Bos taurus
Type: enzyme
EC: 2.1.1.2
General function: Involved in guanidinoacetate N-methyltransferase activity
Specific function: Converts guanidinoacetate to creatine, using S-adenosylmethionine as the methyl donor. Important in nervous system development.

## Reactions
S-Adenosylmethionine + Guanidoacetic acid => S-Adenosylhomocysteine + Creatine
Guanidoacetic acid + S-Adenosylhomocysteine => S-Adenosylmethionine + Creatine

## Associated metabolites
Creatine; Guanidoacetic acid; S-Adenosylhomocysteine; S-Adenosylmethionine

## Pathways
Amine and polyamine biosynthesis; Arginine and Proline Metabolism (SMP0087178); Creatine biosynthesis; Creatine from L-arginine and glycine: step 2/2; Glycine and Serine Metabolism (SMP0087245)